Phospholipids
Mesocricetus auratus, Comparative Toxicogenomics Database, MeSH D010743

Effects on cell and tissue processes:
- [[Coconut Oil co-treated with Cholesterol, Dietary co-treated with Cholic Acid] results in decreased phospholipid homeostasis] which results in increased abundance of Phospholipids, in Plasma (PMID 25218494, 26004525)
- [[Coconut Oil co-treated with Cholesterol, Dietary co-treated with Cholic Acid] results in decreased phospholipid homeostasis] which results in increased abundance of Phospholipids, in Liver (PMID 25218494)
- [[Coconut Oil co-treated with Cholesterol, Dietary co-treated with Cholic Acid] results in decreased phospholipid homeostasis] which results in increased abundance of Phospholipids, in Heart (PMID 25218494)
- [[Coconut Oil co-treated with Cholesterol, Dietary co-treated with Cholic Acid] results in decreased phospholipid homeostasis] which results in increased abundance of Phospholipids, in Aorta (PMID 25218494)
- geraniol inhibits the reaction [[[Coconut Oil co-treated with Cholesterol, Dietary co-treated with Cholic Acid] results in decreased phospholipid homeostasis] which results in increased abundance of Phospholipids], in Plasma (PMID 25218494, 26004525)
- geraniol inhibits the reaction [[[Coconut Oil co-treated with Cholesterol, Dietary co-treated with Cholic Acid] results in decreased phospholipid homeostasis] which results in increased abundance of Phospholipids], in Liver (PMID 25218494)
- geraniol inhibits the reaction [[[Coconut Oil co-treated with Cholesterol, Dietary co-treated with Cholic Acid] results in decreased phospholipid homeostasis] which results in increased abundance of Phospholipids], in Heart (PMID 25218494)
- geraniol inhibits the reaction [[[Coconut Oil co-treated with Cholesterol, Dietary co-treated with Cholic Acid] results in decreased phospholipid homeostasis] which results in increased abundance of Phospholipids], in Aorta (PMID 25218494)
